Protoporphyrin-IX biosynthesis in Ruthia magnifica subsp. Calyptogena magnifica

Class: Porphyrin-containing compound metabolism

Sub-pathway: 5-aminolevulinate from L-glutamyl-tRNA(Glu)
Step 1 of 2: Glutamyl-tRNA reductase, gene hemA (Rmag_0730), UniProt A1AX01, EC 1.2.1.70
  (S)-4-amino-5-oxopentanoate + tRNA(Glu) + NADP(+) = L-glutamyl-tRNA(Glu) + NADPH + H(+) [RHEA:12344]
  Evidence for the pathway: by sequence model
Step 2 of 2: Glutamate-1-semialdehyde 2,1-aminomutase, gene hemL (Rmag_0222), UniProt A1AVQ1, EC 5.4.3.8
  (S)-4-amino-5-oxopentanoate = 5-aminolevulinate [RHEA:14265]
  Cofactors: pyridoxal 5'-phosphate
  Location: Cytoplasm
  Evidence for the pathway: by sequence model

Sub-pathway: coproporphyrinogen-III from 5-aminolevulinate
Step 2 of 4: Porphobilinogen deaminase, gene hemC (Rmag_0783), UniProt A1AX51, EC 2.5.1.61
  4 porphobilinogen + H2O = hydroxymethylbilane + 4 NH4(+) [RHEA:13185]
  Cofactors: dipyrromethane
  Function: Tetrapolymerization of the monopyrrole PBG into the hydroxymethylbilane pre-uroporphyrinogen in several discrete steps.
  Evidence for the pathway: by sequence model
Step 4 of 4: Uroporphyrinogen decarboxylase, gene hemE (Rmag_1026), UniProt A1AXS4, EC 4.1.1.37
  uroporphyrinogen III + 4 H(+) = coproporphyrinogen III + 4 CO2 [RHEA:19865]
  Location: Cytoplasm
  Evidence for the pathway: by sequence model
